Relations of Homo sapiens Benzo[a]pyrene-7,8-diol in Comparative Toxicogenomics Database, through Pathway Commons

Benzo[a]pyrene-7,8-diol is produced from benzo[a]pyrene.